# Propikacin (USAN)
KEGG drug D05629

Properties:
  Formula: C21H43N5O12
  Exact mass: 557.2908
  Mol weight: 557.59

Efficacy:
  Antibacterial, Protein biosynthesis inhibitor

Targets:
  30S ribosomal subunit

Pathways of the targets:
  Ribosome (ko03010)

Class:
  Antibacterial
  DG01447  Aminoglycoside antibiotic

Classification:
  Drug groups > Antibacterial > DG01447  Aminoglycoside antibiotic
  Antimicrobials > Antibacterials > Protein biosynthesis inhibitor > Aminoglycoside

Cross-references:
  CAS: 66887-96-5
  PubChem: 47207291
  LigandBox: D05629
  J-GLOBAL: J19.081K
